Reaction: a proteinogenic amino acid (MNXM1075) + 4-methylsulfanyl-2-oxobutanoate (MNXM276) = Keto-Acid (MNXM162544) + L-methionine (MNXM738804)
Not balanced or not checked.
Compounds:
- a proteinogenic amino acid (MNXM1075; metacycM:Amino-Acids-20), C2H4NO2*, charge 0, SMILES [*][C@H]([NH3+])C(=O)[O-]
- 4-methylsulfanyl-2-oxobutanoate (MNXM276; chebi:16723), C5H7O3S, charge -1, SMILES CSCCC(=O)C(=O)[O-]
- Keto-Acid (MNXM162544; seedM:cpd29316)
- L-methionine (MNXM738804; chebi:57844), C5H11NO2S, charge 0, SMILES CSCC[C@H]([NH3+])C(=O)[O-]

The same reaction in each source database:
- ModelSEED: 4-methylthio 2-oxobutyrate + Amino-Acids-20 = L-Methionine + Keto-Acid

Names: R15-RXN.d; tyrosine transaminase
EC numbers: 2.6.1.5 (tyrosine transaminase)
Source identifiers: ModelSEED rxn28133
MetaNetX MNXR178202
